Insulin/mTOR signaling pathway and also the extrinsic modifiers that are present in diabetes
Podocytes, Signaling Pathways, and Vascular Factors in Diabetic Kidney Disease. Frank C. Brosius, et al. Adv Chronic Kidney Dis. ;21(3):304-310. PMC4075065, Figure 1

Automatic matches of the figure's words to Homo sapiens gene names (unchecked): IRS4, IRS1, IRS2, MTOR, AKT3, AKT1, AKT2
